dGTP formation
Signed pathway graph from Reactome. Organism: Homo sapiens.

- GDP activates or gives rise to (+) H2O; dGDP; TXN
- ATP activates or gives rise to (+) dGTP; ADP
- H+ activates or gives rise to (+) TXN; TPN
- TPNH activates or gives rise to (+) TXN; TPN
- TTP activates or gives rise to (+) TXN
- dATP inhibits (-) TXN
- nucleoside diphosphate kinase A,B heterohexamer activates or gives rise to (+) ADP
- ribonucleotide reductase activates or gives rise to (+) TXN
- TXN activates or gives rise to (+) TXN; TPN; H2O; dGDP
- dGDP activates or gives rise to (+) dGTP; ADP
- thioredoxin reductase holoenzyme activates or gives rise to (+) TPN

Genes (1): TXN